A KEGG ortholog group

[Reactions catalysed]
- 2-Acetyl-1-alkyl-sn-glycero-3-phosphocholine + H2O <=> 1-Organyl-2-lyso-sn-glycero-3-phosphocholine + Acetate (R04452)

[Pathways]
- Ether lipid metabolism (map00565)
- Metabolic pathways (map01100)

[Functional classification]
- Enzymes > 3. Hydrolases > 3.1  Acting on ester bonds > 3.1.1  Carboxylic-ester hydrolases > 3.1.1.47  1-alkyl-2-acetylglycerophosphocholine esterase

Name of this ortholog: platelet-activating factor acetylhydrolase IB subunit beta/gamma
KEGG ortholog K16795
Symbol: PAFAH1B2_3
EC: 3.1.1.47

[Genes in model organisms]
- Homo sapiens (human): PAFAH1B2, PAFAH1B3
- Mus musculus (house mouse): Pafah1b2, Pafah1b3
- Drosophila melanogaster (fruit fly): Paf-AHalpha
- Rattus norvegicus (rat): Pafah1b3, Pafah1b2
- Danio rerio (zebrafish): pafah1b3, pafah1b2

[Cross-references]
- GO: 0003847

[References]
- Escamez T et al. Developmental dynamics of PAFAH1B subunits during mouse brain development. J Comp Neurol 520:3877-94 (2012) doi:10.1002/cne.23128
- Adachi H et al. cDNA cloning of human cytosolic platelet-activating factor acetylhydrolase gamma-subunit and its mRNA expression in human tissues. Biochem Biophys Res Commun 214:180-7 (1995) PMID:7669037
